One subsystem of OptFlux repository model iFF708, a genome-scale metabolic model of an organism that the file does not name: 15 reactions.

- dolichol + CTP -> dolichyl phosphate + CDP in the cytosol. Dolichol kinase, no gene assigned.
- GDP-mannose + dolichyl phosphate -> GDP + dolichyl phosphate D-mannose in the cytosol. Dolichol-phosphate mannosyltransferase, no gene assigned.
- dolichyl phosphate D-mannose -> mannan + dolichyl phosphate in the cytosol. Dolichyl-phosphate-mannose--protein mannosyltransferase 6, no gene assigned.
- dolichyl phosphate D-mannose -> mannan + dolichyl phosphate in the cytosol. Dolichyl-phosphate-mannose--protein mannosyltransferase 4, no gene assigned.
- dolichyl phosphate D-mannose -> mannan + dolichyl phosphate in the cytosol. Dolichyl-phosphate-mannose--protein mannosyltransferase 5, no gene assigned.
- dolichyl phosphate D-mannose -> mannan + dolichyl phosphate in the cytosol. Dolichyl-phosphate-mannose--protein mannosyltransferase 2, no gene assigned.
- dolichyl phosphate D-mannose -> mannan + dolichyl phosphate in the cytosol. Dolichyl-phosphate-mannose--protein mannosyltransferase 3, no gene assigned.
- dolichyl phosphate D-mannose -> mannan + dolichyl phosphate in the cytosol. Dolichyl-phosphate-mannose--protein mannosyltransferase 1, no gene assigned.
- 2 GDP-mannose + beta-D-mannosyldiacetylchitobiosyldiphosphodolichol -> 2 GDP + alpha-D-mannosyl-beta-D-mannosyl-diacetylchitobiosyldiphosphodolichol in the cytosol. Probable mannosyltransferase YUR1, no gene assigned.
- 2 GDP-mannose + beta-D-mannosyldiacetylchitobiosyldiphosphodolichol -> 2 GDP + alpha-D-mannosyl-beta-D-mannosyl-diacetylchitobiosyldiphosphodolichol in the cytosol. Alpha-1,2 mannosyltransferase KTR1, no gene assigned.
- 2 GDP-mannose + beta-D-mannosyldiacetylchitobiosyldiphosphodolichol -> 2 GDP + alpha-D-mannosyl-beta-D-mannosyl-diacetylchitobiosyldiphosphodolichol in the cytosol. Probable mannosyltransferase KTR3, no gene assigned.
- 2 GDP-mannose + beta-D-mannosyldiacetylchitobiosyldiphosphodolichol -> 2 GDP + alpha-D-mannosyl-beta-D-mannosyl-diacetylchitobiosyldiphosphodolichol in the cytosol. Probable mannosyltransferase KTR2, no gene assigned.
- 2 GDP-mannose + beta-D-mannosyldiacetylchitobiosyldiphosphodolichol -> 2 GDP + alpha-D-mannosyl-beta-D-mannosyl-diacetylchitobiosyldiphosphodolichol in the cytosol. Probable mannosyltransferase KTR4, no gene assigned.
- 2 GDP-mannose + beta-D-mannosyldiacetylchitobiosyldiphosphodolichol -> 2 GDP + alpha-D-mannosyl-beta-D-mannosyl-diacetylchitobiosyldiphosphodolichol in the cytosol. Mannosyltransferase KTR6, no gene assigned.
- 2 GDP-mannose + beta-D-mannosyldiacetylchitobiosyldiphosphodolichol -> 2 GDP + alpha-D-mannosyl-beta-D-mannosyl-diacetylchitobiosyldiphosphodolichol in the cytosol. Glycolipid 2-alpha-mannosyltransferase, no gene assigned.

Subsystem: Glycoprotein metabolism